ARP2 (SGD:S000002187)
GO-CAM causal activity model. Organism: Saccharomyces cerevisiae S288C.

Annotated activities:
- ARP2 has ATP binding [PMID 15657399]
- ARP2 has ATP hydrolysis activity [PMID 16862144]
- ARP2 acts in cytoplasm to vacuole targeting by the Cvt pathway [PMID 18287533]
- ARP2 acts in Arp2/3 complex-mediated actin nucleation [PMID 16862144]
- ARP2 acts in actin cortical patch organization [PMID 10377407]
- ARP2 acts in establishment of mitochondrion localization [PMID 16107558]
- ARP2 acts in mitochondrion inheritance [PMID 11248049]
- ARP2 acts in ascospore wall assembly [PMID 17118118]
Other statements:
- ARP2 (active in actin cortical patch) [PMID 40990464]
- ARP2 (part of Arp2/3 protein complex) [PMID 10377407]